AMP biosynthesis via de novo pathway in Actinobacillus succinogenes (strain ATCC 55618 / DSM 22257 / CCUG 43843 / 130Z)

Class: Purine metabolism

Sub-pathway: AMP from IMP
Step 1 of 2: Adenylosuccinate synthetase, gene purA (Asuc_1830), UniProt A6VQD4, EC 6.3.4.4
  IMP + L-aspartate + GTP = N(6)-(1,2-dicarboxyethyl)-AMP + GDP + phosphate + 2 H(+) [RHEA:15753]
  Cofactors: Mg(2+)
  Location: Cytoplasm
  Function: Plays an important role in the de novo pathway of purine nucleotide biosynthesis. Catalyzes the first committed step in the biosynthesis of AMP from IMP.
  Evidence for the pathway: by sequence model
